Enzyme: PINK1 (PTEN induced kinase 1)
Species: Homo sapiens
Database: iPTMnet

Substrates (phosphorylation sites) (12):
- DNM1L (dynamin 1L): S616 (UniProt); PMID 18088087
- HDAC3 (histone deacetylase 3): S424 (RLIMS-P); PMID 25305081
- HIF3A (hypoxia inducible factor 3 subunit alpha): T12 (RLIMS-P); T12 (SIGNOR); PMID 27551449
- HTRA2 (HtrA serine peptidase 2): S142 (SIGNOR); PMID 17906618
- LETM1 (leucine zipper and EF-hand containing transmembrane protein 1): T192 (UniProt); PMID 29123128
- MFN2 (mitofusin 2): S442 (UniProt); T111 (UniProt); PMID 23620051
- PINK1 (PTEN induced kinase 1): S228 (UniProt); S402 (UniProt); PMID 22910362
- PRKN (parkin RBR E3 ubiquitin protein ligase): S65 (SIGNOR); S65 (UniProt); T175 (UniProt); PMID 22724072, 18957282
- RPS27A (ribosomal protein S27a): S65 (UniProt); PMID 24660806
- UBA52 (ubiquitin A-52 residue ribosomal protein fusion product 1): S65 (UniProt); PMID 24660806
- UBB (ubiquitin B): S65 (UniProt); PMID 24660806
- UBC (ubiquitin C): S65 (SIGNOR); S65 (UniProt); PMID 24784582, 24660806
